2.B.89. The 1,3-Bis(Benzimidazol-2-yl)Benzene Derivative (BBBD) Family (TC 2.B.89)
============================================================

Transporter Classification Database family. Class 2: Electrochemical Potential-driven Transporters; subclass 2.B: Nonribosomally synthesized porters.

The 1,3-Bis(Benzimidazol-2-yl)Benzene Derivative (BBBD) Family

1,3-Bis(benzimidazol-2-yl)benzene derivatives 110 (see upper figure below) were explored by Yu et al. 2018. The anionophoric properties of these compounds were explored in EYPC liposomes using the HPTS and lucigenin assays. Derivatives bearing a nitro group in the central aromatic ring and benzimidazole moieties decorated with either –NO2 or –CF3 groups were found highly efficient with EC50 values down to 2.73 × 10−3% (36 nM) for 110c. The authors proposed these compounds to function as anion exchangers with contributions from proton/anion symport. Chloride transport mediated by these compounds in HeLa and MCF-7 cells was observed by treatment of these cells with the chloride-sensitive dye MQAE. Significant quenching of the fluorescence of the dye was observed upon treatment with the compounds, evidencing chloride internalisation mediated by these transporters. The cytotoxicity of these compounds was evaluated in several cancer cell lines. The most cytotoxic compound was found to be 110b. This toxicity diminished in a chloride-free buffer. These results evidence the role of anion transport in the toxicity exerted by these compounds. Hoechst 33342 and JC-1 staining suggested that these compounds induce apoptosis as a cell death mechanism. Yu et al. 2018 also explored the effect of fluorination in this type of compounds.96 Thus, fluorination of both the central aromatic unit and the benzimidazole moieties was performed to generate a small library of compounds 111 (see lower figure below). Fluorination was found to increase the transport activity of these compounds, with fluorination of the central aromatic unit being the most important factor to enhance this activity. The octa-fluorinated compound 111k was found to be the most efficient transporter, whereas the number and not the position of the fluorine atoms in the imidazole moieties was shown to be important. ISE assays determined that these compounds behaved as anion exchangers. Anionophoric activity in cells was evaluated using acridine orange and MQAE dyes to monitor acidic organelles basification and intracellular chloride increase, respectively. The cytotoxicity of these compounds was evaluated using the MTT assays in different cell lines. Again, this toxicity was amelioriated in the absence of chloride in the external buffer, and the calculated IC50 concentrations were in good agreement with the transport activities characterised for these derivatives, with 111k being the most cytotoxic. Disruption of the mitochondrial membrane potential was observed using JC-1 staining protocols. This result was evidence in support of apoptosis as the induced cell death mechanism (Davis et al. 2020).

1,3-bis(benzimidazol-2-yl)benzene derivatives 110a–e.

Fluorinated 1,3-bis(benzimidazol-2-yl)benzene derivatives 111a–k.